etoxazole
Sus scrofa, Comparative Toxicogenomics Database, MeSH C508136

Etoxazole results in increased phosphorylation of protein:
- EIF2AK3, EIF2S1, MAPK1, MAPK3, MAPK8 (PMID 31744678)

Etoxazole results in increased expression of protein:
- BAK1, BAX, CYCS, HSPA5 (PMID 31744678)

Etoxazole results in decreased expression of mRNA:
- CCND1, CCNE1, LEPR, RXRB (PMID 31744678)

Etoxazole affects the phosphorylation of protein:
- AKT1, RPS6, RPS6KB1 (PMID 31744678)

Etoxazole results in increased expression of mRNA:
- CXCL12, TNF (PMID 31744678)

Etoxazole results in increased cleavage of protein:
- ATF6 (PMID 31744678)

Interactions in context:
- 2-(4-morpholinyl)-8-phenyl-4H-1-benzopyran-4-one affects the reaction [etoxazole affects the phosphorylation of AKT1 protein] (PMID 31744678)
- pyrazolanthrone affects the reaction [etoxazole affects the phosphorylation of AKT1 protein] (PMID 31744678)
- SB 203580 affects the reaction [etoxazole affects the phosphorylation of AKT1 protein] (PMID 31744678)
- U 0126 affects the reaction [etoxazole affects the phosphorylation of AKT1 protein] (PMID 31744678)
- [2-(4-morpholinyl)-8-phenyl-4H-1-benzopyran-4-one co-treated with etoxazole] results in increased phosphorylation of MAPK1 protein (PMID 31744678)
- [pyrazolanthrone co-treated with etoxazole] results in increased phosphorylation of MAPK1 protein (PMID 31744678)
- SB 203580 inhibits the reaction [etoxazole results in increased phosphorylation of MAPK1 protein] (PMID 31744678)
- U 0126 inhibits the reaction [etoxazole results in increased phosphorylation of MAPK1 protein] (PMID 31744678)
- [2-(4-morpholinyl)-8-phenyl-4H-1-benzopyran-4-one co-treated with etoxazole] results in increased phosphorylation of MAPK3 protein (PMID 31744678)
- [pyrazolanthrone co-treated with etoxazole] results in increased phosphorylation of MAPK3 protein (PMID 31744678)
- SB 203580 inhibits the reaction [etoxazole results in increased phosphorylation of MAPK3 protein] (PMID 31744678)
- U 0126 inhibits the reaction [etoxazole results in increased phosphorylation of MAPK3 protein] (PMID 31744678)
- 2-(4-morpholinyl)-8-phenyl-4H-1-benzopyran-4-one affects the reaction [etoxazole results in increased phosphorylation of MAPK8 protein] (PMID 31744678)
- pyrazolanthrone inhibits the reaction [etoxazole results in increased phosphorylation of MAPK8 protein] (PMID 31744678)
- [SB 203580 co-treated with etoxazole] results in increased phosphorylation of MAPK8 protein (PMID 31744678)
- U 0126 inhibits the reaction [etoxazole results in increased phosphorylation of MAPK8 protein] (PMID 31744678)
- 2-(4-morpholinyl)-8-phenyl-4H-1-benzopyran-4-one affects the reaction [etoxazole affects the phosphorylation of RPS6 protein] (PMID 31744678)
- pyrazolanthrone affects the reaction [etoxazole affects the phosphorylation of RPS6 protein] (PMID 31744678)
- SB 203580 affects the reaction [etoxazole affects the phosphorylation of RPS6 protein] (PMID 31744678)
- U 0126 affects the reaction [etoxazole affects the phosphorylation of RPS6 protein] (PMID 31744678)
- 2-(4-morpholinyl)-8-phenyl-4H-1-benzopyran-4-one affects the reaction [etoxazole affects the phosphorylation of RPS6KB1 protein] (PMID 31744678)
- pyrazolanthrone affects the reaction [etoxazole affects the phosphorylation of RPS6KB1 protein] (PMID 31744678)
- SB 203580 affects the reaction [etoxazole affects the phosphorylation of RPS6KB1 protein] (PMID 31744678)
- U 0126 affects the reaction [etoxazole affects the phosphorylation of RPS6KB1 protein] (PMID 31744678)

Effects on cell and tissue processes:
- etoxazole results in increased apoptotic process, in Trophoblasts (PMID 31744678)
- etoxazole results in increased apoptotic process, in Uterus, Epithelial Cells, Cell Line, Transformed (PMID 31744678)
- etoxazole results in decreased cell migration, in Trophoblasts (PMID 31744678)
- etoxazole results in decreased cell migration, in Uterus, Epithelial Cells, Cell Line, Transformed (PMID 31744678)
- etoxazole results in decreased cell population proliferation, in Trophoblasts (PMID 31744678)
- etoxazole results in decreased cell population proliferation, in Uterus, Epithelial Cells, Cell Line, Transformed (PMID 31744678)
- etoxazole results in decreased cellular metabolic process, in Trophoblasts (PMID 31744678)
- etoxazole results in decreased cellular metabolic process, in Uterus, Epithelial Cells, Cell Line, Transformed (PMID 31744678)
- etoxazole results in increased mitochondrial depolarization, in Trophoblasts, Mitochondria (PMID 31744678)
- etoxazole results in increased mitochondrial depolarization, in Uterus, Epithelial Cells, Cell Line, Transformed, Mitochondria (PMID 31744678)
- etoxazole results in increased negative regulation of mitotic cell cycle, in Trophoblasts (PMID 31744678)
- etoxazole results in increased negative regulation of mitotic cell cycle, in Uterus, Epithelial Cells, Cell Line, Transformed (PMID 31744678)
